One subsystem of iECOK1_1307, a genome-scale metabolic model of Escherichia coli IHE3034: 271 reactions and 6 genes (part 1 of 2).

- 2,3-diaminopropionate [extracellular space] <-> 2,3-diaminopropionate [periplasm]. 2,3-diaminopropionate transport via diffusion, encoded by phoE or ompF or ompN or ompC.
- Meso-2,6-Diaminoheptanedioate [extracellular space] <-> Meso-2,6-Diaminoheptanedioate [periplasm]. Meso-2,6-Diaminoheptanedioate transport via diffusion (extracellular to periplasm), encoded by phoE or ompF or ompN or ompC.
- (R)-Propane-1,2-diol [extracellular space] <-> (R)-Propane-1,2-diol [periplasm]. (R)-Propane-1,2-diol transport via diffusion (extracellular to periplasm), encoded by phoE or ompF or ompN or ompC.
- (S)-Propane-1,2-diol [extracellular space] <-> (S)-Propane-1,2-diol [periplasm]. (S)-Propane-1,2-diol transport via diffusion (extracellular to periplasm), encoded by phoE or ompF or ompN or ompC.
- 2',3'-Cyclic AMP [extracellular space] <-> 2',3'-Cyclic AMP [periplasm]. 23cAMP transport via diffusion (extracellular to periplasm), encoded by phoE or ompF or ompN or ompC.
- 2',3'-Cyclic CMP [extracellular space] <-> 2',3'-Cyclic CMP [periplasm]. 23cCMP transport via diffusion (extracellular to periplasm), encoded by phoE or ompF or ompN or ompC.
- 2',3'-Cyclic GMP [extracellular space] <-> 2',3'-Cyclic GMP [periplasm]. 23cGMP transport via diffusion (extracellular to periplasm), encoded by phoE or ompF or ompN or ompC.
- 2',3'-Cyclic UMP [extracellular space] <-> 2',3'-Cyclic UMP [periplasm]. 23cUMP transport via diffusion (extracellular to periplasm), encoded by phoE or ompF or ompN or ompC.
- 3,4-Dihydroxyphenylacetaldehyde [extracellular space] <-> 3,4-Dihydroxyphenylacetaldehyde [periplasm]. Dihydroxyphenylacetaldehyde transport via diffusion (extracellular to periplasm), encoded by phoE or ompF or ompN or ompC.
- 3 AMP [extracellular space] <-> 3 AMP [periplasm]. 3AMP transport via diffusion (extracellular to periplasm), encoded by phoE or ompF or ompN or ompC.
- 3 CMP [extracellular space] <-> 3 CMP [periplasm]. 3CMP transport via diffusion (extracellular to periplasm), encoded by phoE or ompF or ompN or ompC.
- Guanosine 3 phosphate [extracellular space] <-> Guanosine 3 phosphate [periplasm]. 3GMP transport via diffusion (extracellular to periplasm), encoded by ompF or ompN or ompC or phoE.
- 3-Hydroxypropanoate [extracellular space] <-> 3-Hydroxypropanoate [periplasm]. 3-hydroxypropionate transport via diffusion (extracellular to periplasm), encoded by ompN or ompF or ompC or phoE.
- 4-Aminobutanoate [extracellular space] <-> 4-Aminobutanoate [periplasm]. 4-aminobutyrate transport via diffusion (extracellular to periplasm), encoded by phoE or ompF or ompN or ompC.
- L-alanine-D-glutamate-meso-2,6-diaminoheptanedioate [extracellular space] <-> L-alanine-D-glutamate-meso-2,6-diaminoheptanedioate [periplasm]. LalaDgluMdap (tripeptide) transport via diffusion (extracellular to periplasm), encoded by phoE or ompF or ompN or ompC.
- 3 UMP [extracellular space] <-> 3 UMP [periplasm]. 3UMP transport via diffusion (extracellular to periplasm), encoded by phoE or ompF or ompN or ompC.
- 4-Hydroxyphenylacetaldehyde [extracellular space] <-> 4-Hydroxyphenylacetaldehyde [periplasm]. 4-hydroxyphenylacetaldehyde transport via diffusion (extracellular to periplasm), encoded by phoE or ompF or ompN or ompC.
- L-alanine-D-glutamate-meso-2,6-diaminoheptanedioate-D-alanine [extracellular space] <-> L-alanine-D-glutamate-meso-2,6-diaminoheptanedioate-D-alanine [periplasm]. LalaDgluMdapDala (pentapeptide) transport via diffusion (extracellular to periplasm), encoded by phoE or ompF or ompN or ompC.
- Acetoacetate [extracellular space] <-> Acetoacetate [periplasm]. Acetoacetate transport via diffusion (extracellular to periplasm), encoded by phoE or ompF or ompN or ompC.
- Acetaldehyde [extracellular space] <-> Acetaldehyde [periplasm]. Acetaldehyde transport via diffusion (extracellular to periplasm), encoded by phoE or ompF or ompN or ompC.
- 5-Dehydro-D-gluconate [extracellular space] <-> 5-Dehydro-D-gluconate [periplasm]. 5-Dehydro-D-gluconate transport via diffusion (extracellular to periplasm), encoded by phoE or ompF or ompC or ompN.
- 5-Methylthio-D-ribose [extracellular space] <-> 5-Methylthio-D-ribose [periplasm]. 5-Methylthio-D-ribose transport via proton diffusion (extracellular to periplasm), encoded by ompN or ompF or ompC or phoE.
- N-Acetyl-D-galactosamine 1-phosphate [extracellular space] <-> N-Acetyl-D-galactosamine 1-phosphate [periplasm]. N-acetyl-D-galactosamine 1-phosphate transport via diffusion (extracellular to periplasm), encoded by phoE or ompF or ompN or ompC.
- N-Acetyl-D-galactosamine [extracellular space] <-> N-Acetyl-D-galactosamine [periplasm]. N-acetyl-D-galactosamine transport via diffusion (extracellular to periplasm), encoded by phoE or ompF or ompN or ompC.
- N-Acetyl-D-glucosamine 1-phosphate [extracellular space] <-> N-Acetyl-D-glucosamine 1-phosphate [periplasm]. N-acetyl-D-glucosamine 1-phosphate transport via diffusion (extracellular to periplasm), encoded by phoE or ompF or ompN or ompC.
- N-Acetyl-D-glucosamine [extracellular space] <-> N-Acetyl-D-glucosamine [periplasm]. N-Acetyl-D-glucosamine transport via diffusion (extracellular to periplasm), encoded by phoE or ompF or ompN or ompC.
- N-Acetyl-D-mannosamine [extracellular space] <-> N-Acetyl-D-mannosamine [periplasm]. N-acetyl-D-mannosamine transport via diffusion (extracellular to periplasm), encoded by phoE or ompF or ompN or ompC.
- N-Acetylmuramate [extracellular space] -> N-Acetylmuramate [periplasm]. N-acetylmuramate transport via diffusion (extracellular to periplasm), encoded by phoE or ompF or ompN or ompC.
- O-Acetyl-L-serine [extracellular space] <-> O-Acetyl-L-serine [periplasm]. O-Acetyl-L-serine transport via diffusion (extracellular to periplasm), encoded by ompN or ompC or phoE or ompF.
- Acetate [extracellular space] <-> Acetate [periplasm]. Acetate transport via diffusion (extracellular to periplasm), encoded by phoE or ompF or ompN or ompC.
- Agmatine [extracellular space] <-> Agmatine [periplasm]. Agmatine transport via diffusion (extracellular to periplasm), encoded by phoE or ompF or ompN or ompC.
- Adenine [extracellular space] <-> Adenine [periplasm]. Adenine transport via diffusion (extracellular to periplasm), encoded by phoE or ompF or ompN or ompC.
- 2-Oxoglutarate [extracellular space] <-> 2-Oxoglutarate [periplasm]. Alpha-ketoglutarate transport via diffusion (extracellular to periplasm), encoded by phoE or ompF or ompN or ompC.
- D-Alanyl-D-alanine [extracellular space] <-> D-Alanyl-D-alanine [periplasm]. D-alanyl-D-alanine (DalaDala) transport via diffusion (extracellular to periplasm), encoded by phoE or ompF or ompN or ompC.
- L-Alanine [extracellular space] <-> L-Alanine [periplasm]. L-alanine transport via diffusion (extracellular to periplasm), encoded by phoE or ompF or ompN or ompC.
- Allantoin [extracellular space] <-> Allantoin [periplasm]. Allantoin transport via diffusion (extracellular to periplasm), encoded by phoE or ompF or ompN or ompC.
- D-Allose [extracellular space] <-> D-Allose [periplasm]. Allose transport via diffusion (extracellular to periplasm), encoded by phoE or ompF or ompN or ompC.
- AMP [extracellular space] <-> AMP [periplasm]. AMP transport via diffusion (extracellular to periplasm), encoded by ompC or ompF or ompN or phoE.
- N-Acetyl-D-glucosamine(anhydrous)N-Acetylmuramic acid [extracellular space] <-> N-Acetyl-D-glucosamine(anhydrous)N-Acetylmuramic acid [periplasm]. GlcNAc-anhMurNAc transport via diffusion (extracellular to periplasm), encoded by phoE or ompF or ompN or ompC.
- L-Arabinose [extracellular space] <-> L-Arabinose [periplasm]. L-arabinose transport via diffusion (extracellular to periplasm), encoded by phoE or ompF or ompN or ompC.
- L-Arginine [extracellular space] <-> L-Arginine [periplasm]. L-arginine transport via diffusion (extracellular to periplasm), encoded by phoE or ompF or ompN or ompC.
- L-Ascorbate [extracellular space] <-> L-Ascorbate [periplasm]. L-ascorbate transport via diffusion (extracellular to periplasm), encoded by phoE or ompF or ompN or ompC.
- L-Asparagine [extracellular space] <-> L-Asparagine [periplasm]. L-asparagine transport via diffusion (extracellular to periplasm), encoded by phoE or ompF or ompN or ompC.
- Arsenite [extracellular space] <-> Arsenite [periplasm]. Arsenite transport via diffusion (extracellular to periplasm), encoded by phoE or ompF or ompN or ompC.
- Arbutin [extracellular space] -> Arbutin [periplasm]. Arbutin transport via diffusion (extracellular to periplasm), encoded by ompC or ompN or phoE or ompF.
- L-Aspartate [extracellular space] <-> L-Aspartate [periplasm]. L-aspartate transport via diffusion (extracellular to periplasm), encoded by phoE or ompF or ompN or ompC.
- Beta-Alanine [extracellular space] <-> Beta-Alanine [periplasm]. Beta-alanine transport via diffusion (extracellular to periplasm), encoded by phoE or ompF or ompN or ompC.
- Biotin [extracellular space] <-> Biotin [periplasm]. Biotin transport via diffusion (extracellular to periplasm), encoded by ompC or ompN or phoE or ompF.
- Butanesulfonate [extracellular space] <-> Butanesulfonate [periplasm]. Butanesulfonate transport via diffusion (extracellular to periplasm), encoded by phoE or ompF or ompN or ompC.
- Butyrate (n-C4:0) [extracellular space] <-> Butyrate (n-C4:0) [periplasm]. Butyrate transport via diffusion (extracellular to periplasm), encoded by phoE or ompF or ompN or ompC.
- Calcium [extracellular space] <-> Calcium [periplasm]. Calcium (Ca+2) transport via diffusion (extracellular to periplasm) (EC 3.6.3.8), encoded by phoE or ompF or ompN or ompC.
- N,N'-diacetylchitobiose [extracellular space] <-> N,N'-diacetylchitobiose [periplasm]. Chitobiose transport via diffusion (extracellular to periplasm), encoded by ompC or ompF or ompN or phoE.
- Citrate [extracellular space] <-> Citrate [periplasm]. Citrate transport via diffusion (extracellular to periplasm), encoded by phoE or ompF or ompN or ompC.
- Cadmium [extracellular space] <-> Cadmium [periplasm]. Cadmium (Cd+2) transport via diffusion (extracellular to periplasm), encoded by phoE or ompF or ompN or ompC.
- Chloride [extracellular space] <-> Chloride [periplasm]. Chloride (Cl-1) transport via diffusion (extracellular to periplasm), encoded by phoE or ompF or ompN or ompC.
- CMP [extracellular space] <-> CMP [periplasm]. CMP transport via diffusion (extracellular to periplasm), encoded by phoE or ompF or ompN or ompC.
- Chloramphenicol [extracellular space] <-> Chloramphenicol [periplasm]. Chloramphenicol transport via diffusion (extracellular to periplasm), encoded by ompN or ompC or ompF or phoE.
- CO2 [extracellular space] <-> CO2 [periplasm]. CO2 transport via diffusion (extracellular to periplasm), encoded by phoE or ompF or ompN or ompC.
- Cys Gly [extracellular space] <-> Cys Gly [periplasm]. L-Cysteinylglycine transport via diffusion (extracellular to periplasm), encoded by phoE or ompF or ompN or ompC.
- Co2+ [extracellular space] <-> Co2+ [periplasm]. Cobalt (Co+2) transport via diffusion (extracellular to periplasm), encoded by phoE or ompF or ompN or ompC.
- Choline [extracellular space] <-> Choline [periplasm]. Choline transport via diffusion (extracellular to periplasm), encoded by phoE or ompF or ompN or ompC.
- D-Carnitine [extracellular space] <-> D-Carnitine [periplasm]. D-carnitine transport via diffusion (extracellular to periplasm), encoded by ompN or ompC or ompF or phoE.
- L-Carnitine [extracellular space] <-> L-Carnitine [periplasm]. L-carnitine transport via diffusion (extracellular to periplasm), encoded by phoE or ompF or ompN or ompC.
- Cytosine [extracellular space] <-> Cytosine [periplasm]. Cytosine transport via diffusion (extracellular to periplasm), encoded by phoE or ompF or ompN or ompC.
- D-Lactate [extracellular space] <-> D-Lactate [periplasm]. D-lactate transport via diffusion (extracellular to periplasm), encoded by phoE or ompF or ompN or ompC.
- Copper [extracellular space] <-> Copper [periplasm]. Copper (Cu+2) transport via diffusion (extracellular to periplasm), encoded by ompC or phoE or ompF or ompN.
- Cu+ [extracellular space] <-> Cu+ [periplasm]. Copper (Cu+1) transport via diffusion (extracellular to periplasm), encoded by phoE or ompF or ompN or ompC.
- Hydrogen cyanide [extracellular space] <-> Hydrogen cyanide [periplasm]. Cyanide transport via diffusion (extracellular to periplasm), encoded by phoE or ompF or ompN or ompC.
- D-Alanine [extracellular space] <-> D-Alanine [periplasm]. D-Alanine transport via diffusion (extracellular to periplasm), encoded by phoE or ompF or ompN or ompC.
- DAMP [extracellular space] <-> DAMP [periplasm]. DAMP transport via diffusion (extracellular to periplasm), encoded by phoE or ompF or ompN or ompC.
- Cyanate [extracellular space] <-> Cyanate [periplasm]. Cyanate transport via diffusion (extracellular to periplasm), encoded by phoE or ompF or ompN or ompC.
- 1,5-Diaminopentane [extracellular space] <-> 1,5-Diaminopentane [periplasm]. 1,5-Diaminopentane transport via diffusion (extracellular to periplasm), encoded by phoE or ompF or ompN or ompC.
- D-Cysteine [extracellular space] <-> D-Cysteine [periplasm]. D-cysteine transport via diffusion (extracellular to periplasm), encoded by phoE or ompF or ompN or ompC.
- L-Cysteine [extracellular space] <-> L-Cysteine [periplasm]. L-cysteine transport via diffusion (extracellular to periplasm), encoded by phoE or ompF or ompN or ompC.
- Decanoate (n-C10:0) [extracellular space] <-> Decanoate (n-C10:0) [periplasm]. Decanoate transport via diffusion (extracellular to periplasm), encoded by phoE or ompF or ompN or ompC.
- Cytidine [extracellular space] <-> Cytidine [periplasm]. Cytidine transport via diffusion (extracellular to periplasm), encoded by phoE or ompF or ompN or ompC.
- DCMP [extracellular space] <-> DCMP [periplasm]. DCMP transport via diffusion (extracellular to periplasm), encoded by phoE or ompF or ompN or ompC.
- 2-Dehydro-3-deoxy-D-gluconate [extracellular space] <-> 2-Dehydro-3-deoxy-D-gluconate [periplasm]. 2-dehydro-3-deoxy-D-gluconate transport via diffusion (extracellular to periplasm), encoded by ompF or ompN or ompC or phoE.
- DTMP [extracellular space] <-> DTMP [periplasm]. DTMP transport via diffusion (extracellular to periplasm), encoded by phoE or ompF or ompN or ompC.
- DUMP [extracellular space] <-> DUMP [periplasm]. DUMP transport via diffusion (extracellular to periplasm), encoded by phoE or ompF or ompN or ompC.
- DGMP [extracellular space] <-> DGMP [periplasm]. DGMP transport via diffusion (extracellular to periplasm), encoded by phoE or ompF or ompN or ompC.
- Deoxyguanosine [extracellular space] <-> Deoxyguanosine [periplasm]. Deoxyguanosine transport via diffusion (extracellular to periplasm), encoded by phoE or ompF or ompN or ompC.
- Dihydroxyacetone [extracellular space] <-> Dihydroxyacetone [periplasm]. Dihydroxyacetone transport via diffusion (extracellular to periplasm), encoded by phoE or ompF or ompN or ompC.
- Ethanolamine [extracellular space] <-> Ethanolamine [periplasm]. Ethanolamine transport via diffusion (extracellular), encoded by phoE or ompF or ompN or ompC.
- Ethanesulfonate [extracellular space] <-> Ethanesulfonate [periplasm]. Ethanesulfonate transport via diffusion (extracellular to periplasm), encoded by phoE or ompF or ompN or ompC.
- Ethanol [extracellular space] <-> Ethanol [periplasm]. Ethanol transport via diffusion (extracellular to periplasm), encoded by phoE or ompF or ompN or ompC.
- D-Fructose 6-phosphate [extracellular space] <-> D-Fructose 6-phosphate [periplasm]. Fructose 6-phosphate transport via diffusion (extracellular to periplasm), encoded by phoE or ompF or ompN or ompC.
- Formaldehyde [extracellular space] <-> Formaldehyde [periplasm]. Formaldehyde transport via diffusion (extracellular to periplasm), encoded by phoE or ompF or ompN or ompC.
- Fe2+ [extracellular space] <-> Fe2+ [periplasm]. Iron (II) transport via diffusion (extracellular to periplasm), encoded by phoE or ompF or ompN or ompC.
- Iron (Fe3+) [extracellular space] <-> Iron (Fe3+) [periplasm]. Iron (III) transport via diffusion (extracellular to periplasm), encoded by phoE or ompF or ompN or ompC.
- Formate [extracellular space] <-> Formate [periplasm]. Formate transport via diffusion (extracellular to periplasm), encoded by phoE or ompF or ompN or ompC.
- DIMP C10H12N4O7P [extracellular space] <-> DIMP C10H12N4O7P [periplasm]. DIMP transport via diffusion (extracellular to periplasm), encoded by phoE or ompF or ompN or ompC.
- Fructoselysine [extracellular space] <-> Fructoselysine [periplasm]. Fructoselysine transporter via diffusion (extracellular), encoded by phoE or ompF or ompN or ompC.
- D-Fructuronate [extracellular space] <-> D-Fructuronate [periplasm]. D-fructuronate transport via diffusion (extracellular), encoded by phoE or ompF or ompN or ompC.
- D-Fructose [extracellular space] <-> D-Fructose [periplasm]. D-fructose transport via diffusion (extracellular to periplasm), encoded by phoE or ompF or ompN or ompC.
- L-Fucose [extracellular space] <-> L-Fucose [periplasm]. L-fucose transport via diffusion (extracellular to periplasm), encoded by phoE or ompF or ompN or ompC.
- Deoxyinosine [extracellular space] <-> Deoxyinosine [periplasm]. Deoxyinosine transport via diffusion (extracellular to periplasm), encoded by phoE or ompF or ompN or ompC.
- Fumarate [extracellular space] <-> Fumarate [periplasm]. Fumarate transport via diffusion (extracellular to periplasm), encoded by phoE or ompF or ompN or ompC.
- Fusidic acid [extracellular space] <-> Fusidic acid [periplasm]. Fusidic acid transport via diffusion (extracellular to periplasm), encoded by ompN or ompC or ompF or phoE.
- D-Glucose 1-phosphate [extracellular space] <-> D-Glucose 1-phosphate [periplasm]. D-glucose 1-phosphate transport via diffusion, encoded by phoE or ompF or ompN or ompC.
- Sn-Glycero-3-phosphoethanolamine [extracellular space] <-> Sn-Glycero-3-phosphoethanolamine [periplasm]. Glycero-3-phosphoethanolamine transport via diffusion (extracellular to periplasm), encoded by ompF or ompN or ompC or phoE.
- Glycerophosphoglycerol [extracellular space] <-> Glycerophosphoglycerol [periplasm]. Glycerophoglycerol transport via diffusion (extracellular to periplasm), encoded by phoE or ompF or ompN or ompC.
- Sn-Glycero-3-phosphocholine [extracellular space] <-> Sn-Glycero-3-phosphocholine [periplasm]. Glycero-3-phosphocholine transport via diffusion (extracellular to periplasm), encoded by phoE or ompF or ompN or ompC.
- Sn-Glycero-3-phospho-1-inositol [extracellular space] <-> Sn-Glycero-3-phospho-1-inositol [periplasm]. Glycero-3-phospho-1-inositol transport via diffusion (extracellular to periplasm), encoded by phoE or ompF or ompN or ompC.
- Glycerophosphoserine [extracellular space] <-> Glycerophosphoserine [periplasm]. Glycerophosphserine transport via diffusion (extracellular to periplasm), encoded by phoE or ompF or ompN or ompC.
- Gamma-butyrobetaine [extracellular space] <-> Gamma-butyrobetaine [periplasm]. Gamma-butyrobetaine transport via diffusion (extracellular to periplasm), encoded by phoE or ompF or ompN or ompC.
- Dimethyl sulfoxide [extracellular space] <-> Dimethyl sulfoxide [periplasm]. Dimethyl sulfoxide transport via diffusion (extracellular to periplasm), encoded by phoE or ompF or ompN or ompC.
- D-Glucose 6-phosphate [extracellular space] <-> D-Glucose 6-phosphate [periplasm]. Glucose 6-phosphate transport via diffusion (extracellular to periplasm), encoded by phoE or ompF or ompN or ompC.
- Alpha-D-Galactose 1-phosphate [extracellular space] <-> Alpha-D-Galactose 1-phosphate [periplasm]. D-galactose 1-phosphate transport via diffusion (extracellular to periplasm), encoded by phoE or ompF or ompN or ompC.
- Beta D-Galactose [extracellular space] <-> Beta D-Galactose [periplasm]. Beta D-galactose transport via diffusion (extracellular to periplasm), encoded by phoE or ompF or ompN or ompC.
- GDP [extracellular space] <-> GDP [periplasm]. GDP transport via diffusion (extracellular to periplasm), encoded by ompN or ompC or ompF or phoE.
- L-Galactonate [extracellular space] <-> L-Galactonate [periplasm]. L-galactonate transport via diffusion (extracellular to periplasm), encoded by ompC or ompN or ompF or phoE.
- Dimethyl sulfide [extracellular space] <-> Dimethyl sulfide [periplasm]. Dimethyl sulfide transport via diffusion (extracellular to periplasm), encoded by phoE or ompF or ompN or ompC.
- D-Galactonate [extracellular space] <-> D-Galactonate [periplasm]. D-galactonate transport via diffusion (extracellular to periplasm), encoded by phoE or ompF or ompN or ompC.
- D-Galactarate [extracellular space] <-> D-Galactarate [periplasm]. D-galactarte transport via diffusion (extracellular to periplasm), encoded by phoE or ompF or ompN or ompC.
- D-Gluconate [extracellular space] <-> D-Gluconate [periplasm]. D-gluconate transport via diffusion (extracellular to periplasm), encoded by phoE or ompF or ompN or ompC.
- Galactitol [extracellular space] <-> Galactitol [periplasm]. Galactitol transport via diffusion (extracellular to periplasm), encoded by phoE or ompF or ompN or ompC.
- D-Galacturonate [extracellular space] <-> D-Galacturonate [periplasm]. D-galacturonate transport via diffusion (extracellular to periplasm), encoded by phoE or ompF or ompN or ompC.
- D-Glucarate [extracellular space] <-> D-Glucarate [periplasm]. D-glucarate transport via diffusion (extracellular to periplasm), encoded by phoE or ompF or ompN or ompC.
- D-Glucuronate 1-phosphate [extracellular space] <-> D-Glucuronate 1-phosphate [periplasm]. D-glucuronate 1-phosphate transport via diffusion (extracellular to periplasm), encoded by phoE or ompF or ompN or ompC.
- D-Glucuronate [extracellular space] <-> D-Glucuronate [periplasm]. D-glucuronat transport via diffusion (extracellular to periplasm), encoded by phoE or ompF or ompN or ompC.
- D-Galactose [extracellular space] <-> D-Galactose [periplasm]. D-galactose transport via diffusion (extracellular to periplasm), encoded by phoE or ompF or ompN or ompC.
- D-Glucosamine 6-phosphate [extracellular space] <-> D-Glucosamine 6-phosphate [periplasm]. D-glucosamine 6-phosphate transport via diffusion (extracellular to periplasm), encoded by phoE or ompF or ompN or ompC.
- D-Glucosamine [extracellular space] <-> D-Glucosamine [periplasm]. D-glucosamine transport via diffusion (extracellular to periplasm), encoded by phoE or ompF or ompN or ompC.
- D-Glucose [extracellular space] <-> D-Glucose [periplasm]. Glucose transport via diffusion (extracellular to periplasm), encoded by phoE or ompF or ompN or ompC.
- L-Glutamate [extracellular space] <-> L-Glutamate [periplasm]. L-glutamate transport via diffusion (extracellular to periplasm), encoded by phoE or ompF or ompN or ompC.
- L-Glutamine [extracellular space] <-> L-Glutamine [periplasm]. L-glutamine transport via diffusion (extracellular to periplasm), encoded by phoE or ompF or ompN or ompC.
- D-Glyceraldehyde [extracellular space] <-> D-Glyceraldehyde [periplasm]. Glyceraldehyde transport via diffusion (extracellular to periplasm), encoded by phoE or ompF or ompN or ompC.
- Dopamine [extracellular space] <-> Dopamine [periplasm]. Dopamine transport via diffusion (extracellular to periplasm), encoded by phoE or ompF or ompN or ompC.
- Glycine betaine [extracellular space] <-> Glycine betaine [periplasm]. Glycine betaine transport via diffusion (extracellular to periplasm), encoded by phoE or ompF or ompN or ompC.
- Glycerol 2-phosphate [extracellular space] <-> Glycerol 2-phosphate [periplasm]. Glycerol-2-phosphate transport via diffusion (extracellular to periplasm), encoded by ompC or phoE or ompF or ompN.
- Glycerol 3-phosphate [extracellular space] <-> Glycerol 3-phosphate [periplasm]. Glycerol-3-phosphate transport via diffusion (extracellular to periplasm), encoded by phoE or ompF or ompN or ompC.

Subsystem: Transport, Outer Membrane Porin